Possible Drosophila melanogaster genes, matched automatically to the figure's text: egr, ras, Mmp1, Mmp2, scrib, dom, Egfr, dpp, psq, ra
Possible Homo sapiens genes, matched automatically to the figure's text: MMP1, MMP2, SCRIB, EGFR, FOS

Caption: Cooperative interactions between the tumour and surrounding cells in tumorigenesis. Interactions between cells are shown that result in either the death of the mutant cell or cell survival, proliferation, and neoplastic transformation. Mutant cells are in pink, wild-type cells are in blue, hemocytes are in grey, myoblasts (mesenchymal cells) are in green, a fat body adipocyte is in yellow, and the basement membrane (basal lamina) is in purple. (a) dEMAP secretion-hemocyte attraction: JNK signalling in a cell polarity-impaired loser cell transcriptionally upregulates MMP1, which acts to cleave secreted dTyrRS to form dEMAP and dminiTyr. dEMAP attracts hemocytes to the loser cell by upregulating PI3K signalling in the hemocytes, which is required for chemotaxis and possibly engulfment of the loser cell. (b) Tumour hot-spots: neoplastic tumour-suppressor mutants (nTSGs) induce tumours more preferably, in regions where there is a stiff basal lamina and there are developmentally high levels of the Upd (IL-6) ligand to elevate Jak-Stat signalling, which promotes cell survival and proliferation of the tumour cells. (c) ROS-hemocytes-JNK: in scrib mutant RasV12-expressing tumour cells, a feedback loop between the hemocytes and the mutant cells promotes tumorigenesis. In the mutant cells, Ras signalling and caspase activation leads to ROS production that is released from the cells and promotes hemocytes to produce Egr (TNF). Egr signals via the TNFR-JNK pathway in the mutant cell leading to the upregulation of caspase activity, and some apoptosis, which is required for tumour overgrowth and invasion. Due to the disruption of the peripodial epithelium in large scrib mutant RasV12-expressing tumours, hemocytes most likely interact with the tumour on both apical and basal sides. (d) Induction of autophagy in surrounding wild-type cells: scrib mutant RasV12-expressing tumour cells are metabolically stressed, which leads to ROS production. Egr-JNK signalling leads to the transcriptional upregulation of Upd, ligands for the Dome-Jak-Stat signalling pathway, which is elevated in the mutant cells. Jak-Stat signalling and ROS production are required for the induction of autophagy in the surrounding wild-type cells, and also at distant sites, such as the fat body, muscle, and gut (not shown), which facilitates tumour growth and neoplastic transformation, possibly through supplying amino acids, glucose, and other nutrients to the tumour cells. (e) Interactions with myoblasts: in EGFR-overexpressing psq-knockdown tumours cooperative interactions are observed between the tumour cells and the surrounding myoblasts (mesenchymal cells). EGFR induces Wg and Dpp expression, and psq knockdown leads to increased levels of the extracellular matrix protein, Perlecan (Pcn). Wg acts to promote proliferation of the tumour cells, whilst Dpp, facilitated by Pcn in the basal lamina, stimulates proliferation of the myoblast cells. In turn, the myoblast cells provide unidentified growth factors that drive proliferation and neoplastic transformation of the tumour cells. Myoblasts also supply Egr (not shown), which would be expected to activate the TNFR-JNK signalling pathway in the tumour cells. (f) Interactions with the fat body: polarity-impaired tumours through Egr-JNK signalling upregulate PVF1, a ligand for the PVR receptor on hemocytes, which promotes hemocyte proliferation. Hemocytes, in turn, supply Egr to the tumour cells, and the Toll Receptor ligand, Spätzle, to the fat body, which induces innate immune system signalling in the fat body. These interactions are required to induce apoptosis of tumour cells.
Paper: Modelling Cooperative Tumorigenesis in Drosophila. Helena E. Richardson, et al. Biomed Res Int. 2018;2018:4258387. PMC5859872, F2
Pathway figure: Cooperative interactions between the tumour and surrounding cells in tumorigenesis
